a 2-acyl-sn-glycero-3-phosphocholine + H2O = sn-glycerol 3-phosphocholine + a fatty acid + H(+)
Rhea reaction RHEA:44696

Left side:
- a 2-acyl-sn-glycero-3-phosphocholine [2-acyl-sn-glycero-3-phosphocholine]: CHEBI:57875; formula C9H19NO7PR, charge 0; SMILES [1*]C(=O)O[C@H](CO)COP(=O)([O-])OCC[N+](C)(C)C
- H2O [water]: CHEBI:15377; formula H2O, charge 0; SMILES O
Right side:
- sn-glycerol 3-phosphocholine [choline alfoscerate]: CHEBI:16870; formula C8H20NO6P, charge 0; SMILES C[N+](C)(C)CCOP(=O)([O-])OC[C@H](O)CO
- a fatty acid [fatty acid anion]: CHEBI:28868; formula CO2R, charge -1; SMILES *C(=O)[O-]
- H(+) [hydron]: CHEBI:15378; formula H, charge 1; SMILES [H+]
Reaction SMILES (left to right): [1*]C(=O)O[C@H](CO)COP(=O)([O-])OCC[N+](C)(C)C.[H]O[H]>>C[N+](C)(C)CCOP(=O)([O-])OC[C@H](O)CO.*C(=O)[O-].[H+]
Status: approved, chemically balanced.
General form of 2 reaction(s):
- 2-(5Z,8Z,11Z,14Z)-eicosatetraenoyl-sn-glycero-3-phosphocholine + H2O = sn-glycerol 3-phosphocholine + (5Z,8Z,11Z,14Z)-eicosatetraenoate + H(+) (RHEA:40827)
- 2-hexadecanoyl-sn-glycero-3-phosphocholine + H2O = sn-glycerol 3-phosphocholine + hexadecanoate + H(+) (RHEA:40903)

Enzymes curated in Swiss-Prot (3 proteins, 3 organisms):
- Rattus norvegicus (Rat): Aspg, 60 kDa lysophospholipase (O88202; physiological direction left-to-right; experimental; PMID:10320809)
- Homo sapiens (Human): ASPG, 60 kDa lysophospholipase (Q86U10; physiological direction left-to-right; by similarity)
- Mus musculus (Mouse): Aspg, 60 kDa lysophospholipase (A0JNU3; physiological direction left-to-right; by similarity)

Literature: PMID:15908428, PMID:10320809
